Bifunctional purine biosynthesis protein purH (purH, b4006, UniProt P15639); also called Phosphoribosylaminoimidazolecarboxamide formyltransferase, AICAR transformylase, IMP cyclohydrolase, ATIC, IMP synthase, Inosinicase

Organism: Escherichia coli K-12 MG1655
EC: 2.1.2.3, 3.5.4.10
Location: Cytoplasmic
General function: Involved in IMP cyclohydrolase activity
Specific function: 10-formyltetrahydrofolate + 5-amino-1-(5- phospho-D-ribosyl)imidazole-4-carboxamide = tetrahydrofolate + 5- formamido-1-(5-phospho-D-ribosyl)imidazole-4-carboxamide

Reactions:
FAICAR <=> Inosinic acid + Water (PW_R003422)
Tetrahydrofolic acid + FAICAR => 10-Formyltetrahydrofolate + AICAR + N10-Formyl-THF
AICAR + 10-Formyltetrahydrofolate + N10-Formyl-THF => FAICAR + tetrahydropteroyl mono-L-glutamate

Pathways:
One Carbon Pool by Folate I (PW001735); One carbon pool by folate (PW000773); purine nucleotides de novo biosynthesis (PW000910); purine nucleotides de novo biosynthesis 1435709748 (PW000960); purine nucleotides de novo biosynthesis 2 (PW002033)

Metabolites:
AICAR; FAICAR; Inosinic acid; N10-Formyl-THF; Phosphoribosyl formamidocarboxamide; Tetrahydrofolic acid; tetrahydropteroyl mono-L-glutamate; Water

Gene Ontology:
Function: catalytic activity; cyclohydrolase activity; glycine hydroxymethyltransferase activity; hydrolase activity; hydrolase activity, acting on carbon-nitrogen (but not peptide) bonds; hydrolase activity, acting on carbon-nitrogen (but not peptide) bonds, in cyclic amidines; hydroxymethyl-, formyl- and related transferase activity; IMP cyclohydrolase activity; methyltransferase activity; phosphoribosylaminoimidazolecarboxamide formyltransferase activity; transferase activity; transferase activity, transferring one-carbon groups
Process: cellular nitrogen compound metabolic process; IMP biosynthetic process; metabolic process; nitrogen compound metabolic process; nucleobase, nucleoside and nucleotide metabolic process; nucleobase, nucleoside, nucleotide and nucleic acid metabolic process; nucleoside phosphate metabolic process; nucleotide metabolic process; purine nucleoside monophosphate biosynthetic process; purine nucleotide biosynthetic process; purine nucleotide metabolic process; purine ribonucleoside monophosphate biosynthetic process

References:
PMID 2687276, PMID 8265357, PMID 9278503, PMID 2192230, PMID 16738553, PMID 9298646, PMID 18723842